Organism: Homo sapiens

Regulation collected from pathway and interaction resources:
1. AKT1 (RAC-alpha serine/threonine-protein kinase) acts on [this gene product] [BioGRID, HINT, HPRD, Lit-BM-17, PhosphoPoint; PMID 30071535, 12791994, 31844113]
2. AKT2 (RAC-beta serine/threonine-protein kinase) acts on [this gene product] [HPRD, PhosphoPoint; PMID 12791994]
3. ELAVL1 (ELAV-like protein 1) activates [this gene product] [SPIKE; PMID 18408768]
4. SIAH1 (E3 ubiquitin-protein ligase SIAH1) activates [this gene product] [Lit-BM-17, Wang; PMID 18276110]
5. Signalling regulators without a cited paper, each activates [this gene product]: PPARA [KEGG]
6. ATF4 (Cyclic AMP-dependent transcription factor ATF-4) induces transcription of [this gene product] [ExTRI, GOA, ReMap, TRRUST, DoRothEA confidence A; PMID 15775988, 15781252, 18408768, 18940792, 20592469, 21068199, 21220698]
7. DDIT3 (DNA damage-inducible transcript 3 protein) induces transcription of [this gene product] [ARACNe-GTEx, ExTRI, GEREDB, GOA, SIGNOR, TRRUST, DoRothEA confidence A; PMID 15775988, 16949670, 18940792, 19164449, 19566842, 21068199]
8. DDIT3 (DDIT3 upstream open reading frame protein) induces transcription of [this gene product] [ARACNe-GTEx, ExTRI, GEREDB, GOA, SIGNOR, TRRUST, DoRothEA confidence A; PMID 15775988, 16949670, 18940792, 19164449, 19566842, 21068199]
9. CEBPB (CCAAT/enhancer-binding protein beta) induces transcription of [this gene product] [ENCODE-proximal, ExTRI, NTNU.Curated; PMID 16949670, 19164449, 21203563]
10. PPARA (Peroxisome proliferator-activated receptor alpha) induces transcription of [this gene product] [ExTRI, GEREDB, NTNU.Curated; PMID 16949670, 20461355]
11. ATF2 (Cyclic AMP-dependent transcription factor ATF-2) induces transcription of [this gene product] [ExTRI, NTNU.Curated; PMID 21203563]
12. PPARGC1A (Peroxisome proliferator-activated receptor gamma coactivator 1-alpha) induces transcription of [this gene product] [NTNU.Curated; PMID 20461355]
13. PPARGC1B (Peroxisome proliferator-activated receptor gamma coactivator 1-beta) induces transcription of [this gene product] [NTNU.Curated; PMID 20461355]
14. RELA (Transcription factor p65) represses transcription of [this gene product] [RegNetwork, TRED, TRRUST, DoRothEA confidence A; PMID 12736262]
15. RXRA (Retinoic acid receptor RXR-alpha) induces transcription of [this gene product] [NTNU.Curated; PMID 20461355]
16. SREBF1 (Sterol regulatory element-binding protein 1) induces transcription of [this gene product] [ExTRI, GEREDB, NTNU.Curated, ReMap, DoRothEA confidence D; PMID 20461355]
17. Transcription factors without a cited paper, each regulates transcription of [this gene product]: E2F4 [HOCOMOCO, RegNetwork, TRED, DoRothEA confidence C]
18. hsa-miR-124-3p targets the mRNA of [this gene product] [miRTarBase; PMID 27845424]
19. hsa-miR-219 targets the mRNA of [this gene product] [ncRDeathDB; PMID 24974767]
20. hsa-miR-219a-1-3p targets the mRNA of [this gene product] [ncRDeathDB; PMID 24974767]
21. hsa-miR-219a-2-3p targets the mRNA of [this gene product] [ncRDeathDB; PMID 24974767]
22. hsa-miR-24-3p targets the mRNA of [this gene product] [miRTarBase; PMID 20019669]
23. hsa-miR-96 targets the mRNA of [this gene product] [miRTarBase; PMID 24375867]
24. Binding partners, no direction known: APOBEC3C [HINT, HuRI, IntAct; PMID 22977230, 33961781, 32296183]; BCL6 [HINT, HuRI, IntAct, SPIKE; PMID 16147992, 32296183, 17145710]; BMPR2 [InnateDB, Lit-BM-17; PMID 17576816]

Intercellular roles and location: intracellular, receptor
NetPath pathways: Advanced glycation end-products (AGE/RAGE); Tumor necrosis factor (TNF) alpha

Target: TRIB3
Identifier: Q96RU7
Protein name: Tribbles homolog 3